Regulon: AdcR regulon
Species: Streptococcus pneumoniae TIGR4
Database: RegPrecise 3
Biological process: Zinc homeostasis
Effector: Zinc ion, (Zn2+)
Regulator family: MarR
Regulator locus tag: SP_2172
Regulog: AdcR - Streptococcaceae
Regulator type: Transcription factor
Regulation mode: repressor
Size: 10 genes in 6 operons
Method: comparative genomics reconstruction; positions are relative to the first gene's start codon

Regulated operons:
- adcR-adcC-adcB-adcA. Site: AATTAACTGGTAAACA at -78 (score 5.9). Genes: adcR (SP_2172): Zinc homeostasis trancsriptional regulator AdcR, MarR family; adcC (SP_2171): Zinc ABC transporter, ATP-binding protein; adcB (SP_2170): Zinc ABC transporter, permease protein; adcA (SP_2169): Zinc ABC transporter, substrate-binding protein.
- phtA. Site: TATTAACCAGTTAAGT at -126 (score 5.4). Genes: phtA (SP_1175): Histidine triad protein.
- phtB. Site: TATTAACTAGTTAATT at -69 (score 5.5). Genes: phtB (SP_1174): Histidine triad protein.
- lmb3-phtB. Site: TATTTACTAGTTAATT at -36 (score 5.1). Genes: lmb3 (SP_1002): Laminin-binding surface lipoprotein; phtB (SP_1003): Histidine triad protein.
- phtD2. Site: TATTTACTGGTTAATT at -104 (score 5.1). Genes: phtD2 (SP_1004): Histidine triad protein.
- adhA2. Site: ACTTTACTGGTAAATA at -114 (score 5.3). Genes: adhA2 (SP_2055): Alcohol dehydrogenase, zinc-containing.
